MNXR199604: reaction in the MetaNetX namespace

Reaction: S-adenosyl-L-homocysteine (MNXM1102167) + BDGT-1 (MNXM1559621) + H(+) (MNXM1) = S-adenosyl-L-methionine (MNXM1363767) + caldarchaeol-1 (MNXM1559625)
Mass and charge balanced.
EC numbers: 2.1.1

The same reaction in each source database:
- MetaCyc RXN-22869: S-adenosyl-L-methionine + caldarchaeol-1 => S-adenosyl-L-homocysteine + BDGT-1 + H+
